Cadmium Chloride
Sparus aurata, Comparative Toxicogenomics Database, MeSH D019256

Cadmium Chloride results in increased expression of mRNA:
- CAT, CYBA, MT1X, NCF4 (PMID 26409624)
- BAX, CASP3, MT (PMID 27041665)
- PRDX1 (PMID 26976014)

Cadmium Chloride results in decreased expression of mRNA:
- CAPN1, CAT, GSR (PMID 26976014)
- IGHM, IL1B, SOD1 (PMID 27041665)

Cadmium Chloride affects the expression of mRNA:
- ABCB1, ABCC2, ABCC5 (PMID 30041384)

Effects on cell and tissue processes:
- Cadmium Chloride results in increased positive regulation of apoptotic process, in Leukocytes (PMID 26409624)
- Cadmium Chloride results in increased positive regulation of cell death, in Leukocytes, Cells, Cultured (PMID 27041665)
- Cadmium Chloride results in increased positive regulation of cell death, in Erythrocytes, Cells, Cultured (PMID 26976014)
- Cadmium Chloride results in increased positive regulation of reactive oxygen species biosynthetic process, in Leukocytes (PMID 26409624)
- Cadmium Chloride results in decreased positive regulation of respiratory burst, in Leukocytes (PMID 26409624)
